Proposed de novo synthetic pathway of monorhamnolipids in Pseudomonas guguanensis
Structure elucidation and proposed de novo synthesis of an unusual mono-rhamnolipid by Pseudomonas guguanensis from Chennai Port area. K. C. Ramya Devi, et al. Sci Rep. 2019;9:5992. PMC6461634, F5

Text mining of the figure suggests these Homo sapiens genes: CA1, ACY1, CUL1
